Kinetic measurements of one enzymatic reaction
Homo sapiens: Acting on GTP to facilitate cellular and subcellular movement (EC 3.6.5), TBC1D20 (Q96BZ9), RAB1B (Q9H0U4). Source: Reversible phosphocholination of Rab proteins by Legionella pneumophila effector proteins (PMID 22307087).
  - forward direction
Legionella pneumophila: Acting on GTP to facilitate cellular and subcellular movement (EC 3.6.5), RAB1B (Q9H0U4), lepB (Q5ZSM7). Source: Reversible phosphocholination of Rab proteins by Legionella pneumophila effector proteins (PMID 22307087).
  - forward direction

Reaction: H2O + O-Phosphocholine-Rab1b-GTP <-> Phosphate + O-Phosphocholine-Rab1b-GDP (SABIO-RK)